Pathway figure: Post-translational Regulation of Cholesterol Catabolite Metabolic Network
Paper: More Than Cholesterol Catabolism: Regulatory Vulnerabilities in Mycobacterium tuberculosis. Amber C. Bonds, et al. Curr Opin Chem Biol. 2018 Jun;44:39-46. PMC6005656, F3
Automatic matches of the figure's words to Homo sapiens gene names (unchecked): CTNNBIP1, EDN2, FLVCR1, VIT

Caption: The thioester catabolites of cholesterol degradation are utilized in various metabolic pathways. Propionyl-CoA is consumed by the methylcitrate cycle and methylmalonyl-CoA pathway. Acetyl-CoA is a substrate for the TCA cycle and the glyoxylate cycle. Pyruvate is transformed into acetyl-CoA and succinyl-CoA is converted to succinate. Various proteins in this metabolic network have been identified as carrying marks for acetylation and succinylation.
